RPL1A (SGD:S000006141)
Organism: Saccharomyces cerevisiae S288C
Type: Gene Ontology causal activity model

Annotated activities:
- RPL1A acts in ribosomal large subunit export from nucleus [mutant phenotype: PMID 31439809]
- RPL1A acts in cytoplasmic translation [curator inference: PMID 11983894]
- RPL1A has structural constituent of ribosome [curator inference: PMID 11983894]
Other statements:
- RPL1A (part of cytosolic large ribosomal subunit) [direct assay: PMID 11983894]